Left side:
- 3',5'-cyclic GMP [3',5'-cyclic GMP(1−)] (inside): CHEBI:57746; formula C10H11N5O7P, charge -1; SMILES Nc1nc2c(ncn2[C@@H]2O[C@@H]3COP(=O)([O-])O[C@H]3[C@H]2O)c(=O)[nH]1
Right side:
- 3',5'-cyclic GMP [3',5'-cyclic GMP(1−)] (outside): CHEBI:57746; formula C10H11N5O7P, charge -1; SMILES Nc1nc2c(ncn2[C@@H]2O[C@@H]3COP(=O)([O-])O[C@H]3[C@H]2O)c(=O)[nH]1
Reaction SMILES (left to right): NC1=NC2=C(N=CN2[C@@H]2O[C@@H]3COP(=O)([O-])O[C@H]3[C@H]2O)C(=O)N1>>NC1=NC2=C(N=CN2[C@@H]2O[C@@H]3COP(=O)([O-])O[C@H]3[C@H]2O)C(=O)N1
Status: approved, transport across a membrane, chemically balanced.

Enzymes curated in Swiss-Prot (7 proteins, 7 organisms):
- Homo sapiens (Human): SLC22A7, Solute carrier family 22 member 7 (Q9Y694; experimental; PMID:18216183, PMID:25904762, PMID:26377792, PMID:28945155)
- Bos taurus (Bovine): SLC22A7, Solute carrier family 22 member 7 (A6QLW8; by similarity)
- Mus musculus (Mouse): Slc22a7, Solute carrier family 22 member 7 (Q91WU2; by similarity)
- Oryctolagus cuniculus (Rabbit): SLC22A7, Solute carrier family 22 member 7 (Q3YAW7; by similarity)
- Pongo abelii (Sumatran orangutan) (Pongo pygmaeus abelii): SLC22A7, Solute carrier family 22 member 7 (Q5R540; by similarity)
- Rattus norvegicus (Rat): Slc22a7, Solute carrier family 22 member 7 (Q5RLM2; by similarity)
- Sus scrofa (Pig): SLC22A7, Solute carrier family 22 member 7 (Q1RPP5; by similarity)

Literature: PMID:26377792, PMID:18216183

These participants make up RHEA:76207: 3',5'-cyclic GMP(in) = 3',5'-cyclic GMP(out)
